Relations of Homo sapiens IL12B in Comparative Toxicogenomics Database, through Pathway Commons
Gene-to-gene relations here were derived automatically, often by joining two papers through a shared chemical. They need not mean that one gene acts on the other.

IL12B changes the state of IFNG.
IL12B controls expression of IFNG [PMID 11057672, 11114383, 11672539, 11752121, 12023369, 12121660 and 1 more]; IL10 [PMID 11752121]; IL12A [PMID 15843518].
IL12B has its expression controlled by C5; CYBA [PMID 28673093]; DUOX2 [PMID 28673093]; HRH2 [PMID 9819373]; HRH4; IFNG [PMID 11529938, 11907163, 15663903, 18490488, 25680285, 26784855]; IL10 [PMID 1744584, 1940369, 1940799, 7594602, 7902377, 8102388 and 13 more]; IL12A [PMID 15843518]; IL1B [PMID 10614771]; NFE2L2 [PMID 16890772, 25680285]; PPARA [PMID 28673093]; PRKCA [PMID 28673093]; PRKCB [PMID 28673093]; PRKCD [PMID 28673093]; PRKCG [PMID 28673093]; TLR4 [PMID 28673093]; TNF [PMID 10614771, 28673093]; TNFAIP3 [PMID 28673093].
IL12B has its state changed by ABL1 [PMID 11752121, 12364868, 16849647]; ACE [PMID 11369638, 14738173]; ADCYAP1 [PMID 19926922, 20130130]; ADCYAP1R1 [PMID 19926922, 20130130]; ADIPOQ [PMID 19081562, 20130130]; ADRB2 [PMID 11369638, 17369603]; AKR1C3 [PMID 19010312, 20036328, 20130130]; AKR1C4 [PMID 20130130, 21570127]; ALDH1A1 [PMID 17118196, 27793605]; ALDH1A2 [PMID 10862743, 12547725, 16166285, 16368932, 16818722, 16982809 and 4 more]; ALDH1A3 [PMID 16207763, 16836633, 17118196, 17473173, 17526768, 18831967 and 1 more]; ALOX5 [PMID 12629151, 19118273]; ANXA1 [PMID 11369638, 21777521]; AQP7 [PMID 11972053, 25680285]; AQP9 [PMID 11972053, 19341753, 25680285]; AS3MT [PMID 25680285, 28537708]; BCHE [PMID 30080993, 36416909]; BCR [PMID 11752121, 12364868, 16849647]; BMP15 [PMID 20130130, 22366471]; BMP2 [PMID 20130130, 20639315, 23313114]; C5; CAT [PMID 10899936, 11369638, 11435997, 15802305]; CGA [PMID 19501113, 20130130, 20378682, 20926582, 22451503]; CGB3 [PMID 8263139, 16085667, 18191855, 18832102, 19368227, 19541795 and 13 more]; CGB5 [PMID 8263139, 16085667, 18191855, 18832102, 19368227, 19541795 and 13 more].
IL12B has its state changed by CGB8 [PMID 8263139, 16085667, 18191855, 18832102, 19368227, 19541795 and 13 more]; CLEC7A [PMID 18279049]; COMT [PMID 15288375, 20130130]; CRH [PMID 17170093, 20130130]; CTSL [PMID 23968587, 25680285]; CX3CL1 [PMID 18292196, 20130130]; CYP11A1 [PMID 11502818, 15819722, 20130130]; CYP19A1 [PMID 9435150, 16024248, 16030167, 16054388, 16569475, 20130130 and 4 more]; CYP1A1 [PMID 20130130, 31374317]; CYP1A2 [PMID 1302044, 15569413, 31132250]; CYP1B1 [PMID 9168260, 36416909]; CYP26A1 [PMID 17118196, 18059332]; CYP26B1 [PMID 17118196, 29379198]; CYP2A6 [PMID 10616189, 36416909]; CYP2B6 [PMID 19211157, 23249762]; CYP2C19 [PMID 9714305, 20130130]; CYP2E1 [PMID 1302044, 15569413]; DUSP1 [PMID 11369638, 21911040]; EGF [PMID 11369638, 17805209]; ESR1 [PMID 16061840, 20130130]; ESRRA [PMID 20130130, 20351196]; F2 [PMID 20130130, 22207716]; F2R [PMID 20130130, 22207716]; F2RL3 [PMID 20130130, 22207716]; FGF20 [PMID 11369638, 12360478].
IL12B has its state changed by FGF8 [PMID 20130130]; FGF9 [PMID 20130130, 22798350, 22872763]; FSHB [PMID 8263139, 17028438, 17099214, 17656051, 18325989, 18511507 and 23 more]; GCLC [PMID 18556457, 36416909]; GDF9 [PMID 20130130, 22366471]; GNRH1 [PMID 19261682, 20130130]; GSTA1 [PMID 20130130, 23650189]; GSTA3 [PMID 18426392, 20130130, 23650189]; GSTM2 [PMID 10905636, 11369638]; GSTM3 [PMID 10905636, 11369638]; GSTO1 [PMID 16930657, 25680285]; GSTT1 [PMID 15935803, 36416909]; HCAR2 [PMID 16386710, 17118196]; HCAR3 [PMID 16386710, 17118196]; HIF1A [PMID 11369638, 20042640]; HMOX1 [PMID 11369638, 17118196, 19428335, 21660147, 22155307]; HPGD [PMID 11369638, 19584167]; HRH2 [PMID 11752121, 12364868]; HSD17B1 [PMID 16054388, 18855374, 20130130]; HSD17B12 [PMID 16166196, 17280614, 17641292, 20130130]; HSD17B2 [PMID 16054388, 20130130]; HSD17B4 [PMID 16054388, 20130130]; HSD17B7 [PMID 16054388, 20130130]; HSD3B1 [PMID 16054388, 20130130]; HTR1D [PMID 15802305, 17203304].
IL12B has its state changed by HTR4 [PMID 15802305]; HTR7 [PMID 15802305]; IFNA2 [PMID 9722937]; IFNG [PMID 15379866, 15663903, 18490488, 25680285]; IGF1 [PMID 17656051, 19081562, 20130130, 21239528, 21315524, 21885231 and 4 more]; IGF2 [PMID 20130130, 24055520]; IL10 [PMID 7582491, 11369638, 12548226]; IL18; IL1A [PMID 8218930, 11369638, 15167967, 21513769]; IL1B [PMID 1515551, 7528775, 7582491, 7594594, 8943050, 9038232 and 32 more]; ITGB3 [PMID 15802305, 16724005, 17203304]; LEP [PMID 19849856, 20130130]; LEPR [PMID 19849856, 20130130]; LHB [PMID 8263139, 16740971, 17154301, 19394185, 19617652, 19926922 and 9 more]; MAOA [PMID 15802305, 18405062]; MPO [PMID 31248982, 31958493]; NAMPT [PMID 20130130, 23315983]; NFE2L2 [PMID 25680285]; NOG [PMID 20130130, 20639315]; NOS2 [PMID 7528775, 7594594, 8943050, 9038232, 9454765, 10198225 and 3 more]; NR5A1 [PMID 20045459, 20130130]; PAEP [PMID 15852231, 20130130]; PAPPA [PMID 20130130, 20130263]; PARP1 [PMID 15802305, 21990073]; PDGFA [PMID 11369638, 19201774].
IL12B has its state changed by PLD1 [PMID 11369638, 17640750]; PLD2 [PMID 11369638, 17640750]; PNP [PMID 12928150, 19248796, 25680285]; POMC [PMID 19489000, 20130130, 21332028]; PPARG [PMID 17118196]; PRL [PMID 2943108, 12650681, 20130130]; PTGDS [PMID 16386710, 17118196]; PTGES [PMID 11369638, 17369862, 19428335, 20042640]; PTGES2 [PMID 11369638]; PTGS1 [PMID 10231640, 10718109, 11369638, 14508638, 16386710, 16894348 and 3 more]; PTGS2 [PMID 7575673, 8621535, 8662662, 9266823, 9705326, 10231640 and 54 more]; RAD50 [PMID 20130130, 21520325]; RARA [PMID 16872382]; RARRES2; RDH10 [PMID 16982809, 17118196]; SDR16C5 [PMID 17118196, 27793605]; SIRT1 [PMID 11369638, 20844277, 23257246]; SLC16A1 [PMID 11024006, 17976262, 19023563, 19239227, 36416909]; SLC19A3 [PMID 11752121, 12364868, 26528626]; SLC22A11 [PMID 12388633, 36416909]; SLC22A2 [PMID 11752121, 12364868, 16006492]; SLC22A6 [PMID 11752121, 12388633, 16006492, 36416909]; SLC22A7 [PMID 11752121, 12388633, 16006492, 36416909]; SLC22A8 [PMID 11752121, 12364868, 15319347, 15496291, 16006492, 16291876]; SLC22A9 [PMID 12388633, 36416909].
IL12B has its state changed by SLC29A1 [PMID 9722937, 20185188, 36416909]; SLC39A8 [PMID 18556457, 36416909]; SLC6A4 [PMID 15802305, 17203304]; SLCO1B1 [PMID 16479312, 19211157, 20176623, 25680285]; SLCO1B3 [PMID 19211157, 20176623]; SLCO2B1 [PMID 19211157, 20176623]; SMAD2 [PMID 20130130]; SMAD3 [PMID 20130130]; SNCA; SOD2 [PMID 11369638, 14514642]; SP1 [PMID 18556457, 36416909]; SULT1E1 [PMID 20130130]; TGFB1 [PMID 18511507, 18635743, 20130130]; TLR2 [PMID 15910421]; TLR3 [PMID 23266719]; TLR4 [PMID 15910421, 23266719]; TLR5; TNF [PMID 1515551, 1993070, 9576062, 11369638, 12743569, 15489888 and 12 more]; TPH1 [PMID 15802305, 17203304, 18405062]; VEGFA [PMID 11369638, 21681689]; VIP [PMID 19926922, 20130130].
IL12B is affected by (1->3)-beta-D-glucan [PMID 15618177, 18279049, 18490488]; 1,4-benzoquinone [PMID 31958493]; 1-O-(alpha-D-galactosyl)-N-hexacosanoylphytosphingosine [PMID 15867097]; 17beta-estradiol [PMID 20130130, 20823114]; 2,2',4,4'-Tetrabromodiphenyl ether [PMID 19211157]; 2-(2-amino-3-methoxyphenyl)chromen-4-one [PMID 15894585, 19101624]; 2-tert-butylhydroquinone [PMID 25680285]; 3',5'-cyclic AMP [PMID 15843518]; 3-iodobenzyl-5'-N-methylcarboxamidoadenosine [PMID 16116186]; 4-methylhistamine [PMID 11752121, 12364868]; 5-azacytidine [PMID 20823114]; 7,12-dimethyltetraphene [PMID 36416909]; 8-OH-DPAT [PMID 15802305]; 9-cis-retinoic acid [PMID 17118196, 17475839]; ATP [PMID 17707769]; BAY11-7085 [PMID 17636246, 20525893]; BAYu9773 [PMID 19118273]; CGP 52608 [PMID 28238834]; Delta(9)-tetrahydrocannabinol [PMID 26733986]; Dimaprit [PMID 11752121, 12364868]; Eicosapentaenoic Acid [PMID 15684433, 22169119]; FREE Fe [PMID 15799959]; GW 7647 [PMID 28673093]; GW 9662 [PMID 17475839]; Iron [PMID 15799959].
IL12B is affected by Lipid A [PMID 16299289]; N(alpha)-methyl-L-tryptophan [PMID 31054353]; Nonylphenol [PMID 36416909]; Ranitidine [PMID 9819373, 11752121]; Resveratrol [PMID 15135313, 23452621]; Ro 41-5253 [PMID 16872382]; Rosiglitazone [PMID 17475839]; S-(1,2-dichlorovinyl)-L-cysteine [PMID 35811015]; S-nitrosoglutathione [PMID 13678430]; SB 203580 [PMID 10952721, 15894585, 19101624, 20525893, 33930529]; Triptolide [PMID 15663903]; U0126 [PMID 10952721, 15843518]; acetylsalicylic acid [PMID 15379866]; acyclovir [PMID 36416909]; all-trans-retinoic acid [PMID 15189689, 16872382, 17118196, 17253143, 23724009]; anthra[1,9-cd]pyrazol-6(2H)-one [PMID 19101624]; anthranilic acid [PMID 15799959]; apigenin [PMID 28673093]; apilimod [PMID 17053051, 21348542, 23890009]; arachidonic acid [PMID 15684433]; arsenite(3-) [PMID 25680285]; azathioprine [PMID 19584951, 36416909]; benzene [PMID 36416909]; benzo[a]pyrene [PMID 27901495]; benzoic acid [PMID 36416909].
IL12B is affected by bis(2-ethylhexyl) phthalate [PMID 28673093]; bryostatin 1 [PMID 15614042]; bucladesine [PMID 20823114]; cadmium dichloride [PMID 36416909]; capsaicin [PMID 18533110]; carbamate ester [PMID 19111005, 19376255]; carvedilol [PMID 15229385]; chlorobenzene [PMID 36416909]; corticosteroid hormone [PMID 11080718]; curcumin [PMID 23452621]; cyclophosphamide [PMID 36416909]; cyclosporin A [PMID 36416909]; dexamethasone [PMID 27568862, 36416909]; dichloroacetyl chloride [PMID 33930529]; diltiazem [PMID 15652234]; dioxygen [PMID 23452621]; famotidine [PMID 11752121, 12364868]; ferric oxide [PMID 36416909]; formaldehyde [PMID 36416909]; fragrance [PMID 24768652]; genistein [PMID 23452621]; glucuronoxylomannan [PMID 12864811]; helenalin [PMID 15894585]; histamine [PMID 9819373, 11752121, 12364868, 15843518, 22363581]; iron chelator [PMID 15799959].
IL12B is affected by isocyanates [PMID 19111005]; isoniazide [PMID 28444390]; isoprenaline [PMID 24286936]; lead(II) chloride [PMID 36416909]; leukotriene D4 [PMID 19118273]; lipophosphoglycan [PMID 15910421]; lipopolysaccharide [PMID 9278343, 9637507, 9722937, 9927516, 10415056, 10651989 and 72 more]; lupane [PMID 16388738]; manganese(II) chloride [PMID 28539244]; medroxyprogesterone acetate [PMID 20823114]; mercury dichloride [PMID 36416909]; methyl salicylate [PMID 36416909]; methylprednisolone aceponate [PMID 19422381]; mifepristone [PMID 19422381]; mometasone furoate [PMID 19422381]; montelukast [PMID 19118273]; muramyl dipeptide [PMID 15905553, 16299289, 18490488]; nickel atom [PMID 24768652]; nickel sulfate [PMID 17636246, 18202158, 19101624, 20525893, 25673294, 30421605]; nitric oxide [PMID 13678430]; nitric oxide donor [PMID 13678430]; ozone [PMID 27058360]; parthenolide [PMID 16921510]; peptidoglycan [PMID 15860229]; phenanthridone [PMID 17579050].
IL12B is affected by phorbol 12,13-dibutanoate [PMID 15516327]; phorbol 13-acetate 12-myristate [PMID 15614042, 36416909]; poly(I:C) [PMID 16890772, 19500611, 23266719]; polysaccharide [PMID 15894585, 23108216, 23246459]; prednisolone [PMID 36416909]; prednisone [PMID 19584951]; progesterone [PMID 20130130]; prostaglandin E2 [PMID 10614771, 11369638, 15180965, 16303787]; protein kinase inhibitor [PMID 28003376]; resiquimod [PMID 15187114, 18490488]; ribavirin [PMID 9722937, 36416909]; rotenone [PMID 29955902]; salicylic acid [PMID 36416909]; serotonin [PMID 15802305]; sodium arsenite [PMID 12760830]; sodium dodecyl sulfate [PMID 36416909]; sulforaphane [PMID 16890772]; suramin [PMID 15914193]; tacrolimus hydrate [PMID 36416909]; thalidomide [PMID 11788559]; theophylline [PMID 15569413]; tofacitinib [PMID 36416909]; toluene [PMID 36416909]; trichostatin A [PMID 12470611]; tunicamycin [PMID 10779781].
IL12B is affected by valproic acid [PMID 25091725]; vanillin [PMID 36416909]; wortmannin [PMID 16116186]; zileuton [PMID 19118273].
IL12B is in a complex with IL12A [PMID 7527811, 9498755, 10899108, 12948519]; IL23A; NFKB1; RELA; RORA.